SHOOT_MERISTEM
Arabidopsis thaliana, PlantGSEA

PO:0006079 shoot meristem

Authors: TAIR workers
Collection: PO

Genes (22):
- ARR11 (response regulator 11)
- AT1G22270 (Trm112p-like protein)
- ATE2F2 (winged-helix DNA-binding transcription factor family protein)
- EMB1586 (P-loop containing nucleoside triphosphate hydrolases superfamily protein)
- FBP7 (F-box protein 7)
- GATL5 (galacturonosyltransferase 5)
- GATL6 (galacturonosyltransferase 6)
- GMI1 (gamma-irradiation and mitomycin c induced 1)
- NAP7 (non-intrinsic ABC protein 7)
- PCN (Transducin family protein / WD-40 repeat family protein)
- PLDP2 (phospholipase D P2)
- PRP39 (Tetratricopeptide repeat (TPR)-like superfamily protein)
- RPA2 (replicon protein A2)
- RR1 (response regulator 1)
- RR10 (response regulator 10)
- RR12 (response regulator 12)
- RR18 (response regulator 18)
- RR2 (response regulator 2)
- RR20 (two-component response regulator)
- TFL1 (PEBP (phosphatidylethanolamine-binding protein) family protein)
- TSD2 (S-adenosyl-L-methionine-dependent methyltransferases superfamily protein)
- UVH1 (Restriction endonuclease, type II-like superfamily protein)
